cyp51 (ZFIN:ZDB-GENE-040625-2)
Organism: Danio rerio
Type: Gene Ontology causal activity model

Annotated activities:
- cyp51a1 acts causally upstream of or within response to yeast [direct assay: PMID 23947337]
- cyp51a1 has sterol 14-demethylase activity [direct assay: PMID 24361620]